Transcription factor: Nfkb2 (nuclear factor of kappa light polypeptide gene enhancer in B cells 2, p49/p100)
Species: Mus musculus
Database: TRRUST v2
Content: regulatory links found by sentence-based text mining and checked by hand

Activated targets (1):
- Snd1 (staphylococcal nuclease and tudor domain containing 1): PMID 20363924

Repressed targets (3):
- Hif1a (hypoxia inducible factor 1, alpha subunit): PMID 19414801
- Il23a (interleukin 23, alpha subunit p19): PMID 17982049
- Relb (Relb proto-oncogene, NFKB subunit): PMID 14707043

Targets reported both ways (2):
- Ccnd1 (cyclin D1): PMID 16260626, 11713278, 17008396
- Myc (Myc proto-oncogene, bHLH transcription factor): PMID 16260626

Targets, direction not stated (4):
- Rel (Rel proto-oncogene, NFKB subunit): PMID 10597218
- Csf2 (colony stimulating factor 2 (granulocyte-macrophage)): PMID 24899500
- Dmp1 (dentin matrix protein 1): PMID 21062982
- Hes1 (hes family bHLH transcription factor 1): PMID 24892805
